Ortholog: NADH dehydrogenase (ubiquinone) flavoprotein 1
KEGG ortholog K03942
Symbol: NDUFV1
EC: 7.1.1.2

[Reactions catalysed]
  Ubiquinone + NADH + H+ + 4 H+ <=> Ubiquinol + NAD+ + 4 H+ (R11945)

[Pathways]
  Oxidative phosphorylation (map00190)
  Metabolic pathways (map01100)
  Thermogenesis (map04714)
  Retrograde endocannabinoid signaling (map04723)
  Non-alcoholic fatty liver disease (map04932)
  Alzheimer disease (map05010)
  Parkinson disease (map05012)
  Amyotrophic lateral sclerosis (map05014)
  Huntington disease (map05016)
  Prion disease (map05020)
  Pathways of neurodegeneration - multiple diseases (map05022)
  Chemical carcinogenesis - reactive oxygen species (map05208)
  Diabetic cardiomyopathy (map05415)

[Modules]
  NADH dehydrogenase (ubiquinone) Fe-S protein/flavoprotein complex, mitochondria (M00143)

[Diseases]
  Mitochondrial complex I deficiency (H00473)

[Functional classification]
  Enzymes > 7. Translocases > 7.1  Catalysing the translocation of protons > 7.1.1  Linked to oxidoreductase reactions > 7.1.1.2  NADH:ubiquinone reductase (H+-translocating)

[Genes in model organisms]
  Homo sapiens (human): NDUFV1
  Mus musculus (house mouse): Ndufv1
  Drosophila melanogaster (fruit fly): ND-51L1, ND-51L2, ND-51
  Caenorhabditis elegans (nematode): nuo-1
  Arabidopsis thaliana (thale cress): CI51
  Rattus norvegicus (rat): Ndufv1
  Danio rerio (zebrafish): ndufv1, zgc:123290
  Schizosaccharomyces pombe (fission yeast): SPOM_SPBC18E5.10
  Oryza sativa japonica (Japanese rice): 4344095

[Cross-references]
  GO: 0008137
  TC: 3.D.1.6

[References]
  Ali ST et al. Chromosomal localization of the human gene encoding the 51-kDa subunit of mitochondrial complex I (NDUFV1) to 11q13. Genomics 18:435-9 (1993) PMID:8288251
